TCE epoxide <=> Glyoxylate
KEGG reaction R09144

Equation:
TCE epoxide <=> Glyoxylate

Compounds:
  Glyoxylate (C00048, C2H2O3)
  TCE epoxide (C11148, C2HCl3O)

Substrate-product pairs:
  Glyoxylate / TCE epoxide (RC03029)

Pathways:
  Chloroalkane and chloroalkene degradation (map00625)
  Microbial metabolism in diverse environments (map01120)

Comment:
  spontaneous
